# arsR regulon

Organism: Escherichia coli str. K-12 substr. MG1655
Source: Abasy Atlas

Repressed targets (3):
- arsB (b3502), ArsB: strong evidence
- arsR (b3501), ArsR: strong evidence
- arsC (b3503), arsenate reductase: strong evidence

Regulator gene: b3501, DNA-binding transcriptional repressor ArsR
